Organism: Paraburkholderia phytofirmans (strain DSM 17436 / LMG 22146 / PsJN) (Burkholderia phytofirmans)

Sub-pathway: (S)-dihydroorotate from bicarbonate
Step 2 of 3: Aspartate carbamoyltransferase catalytic subunit, gene pyrB (Bphyt_0871), UniProt B2T0I7, EC 2.1.3.2
  carbamoyl phosphate + L-aspartate = N-carbamoyl-L-aspartate + phosphate + H(+) [RHEA:20013]
  Function: Catalyzes the condensation of carbamoyl phosphate and aspartate to form carbamoyl aspartate and inorganic phosphate, the committed step in the de novo pyrimidine nucleotide biosynthesis pathway.
  Evidence for the pathway: by sequence model

Pathway: UMP biosynthesis via de novo pathway (pyrimidine metabolism) in Paraburkholderia phytofirmans (strain DSM 17436 / LMG 22146 / PsJN) (Burkholderia phytofirmans).
